MNXR204086: reaction in the MetaNetX namespace

Reaction: UDP + (Gal)3 (Glc)1 (GlcNAc)1 (LFuc)1 (Cer)1 = UDP-alpha-D-galactose + Type IIH glycolipid
Not balanced or not checked.
Compounds:
- UDP (MNXM1102128; chebi:58223), C9H11N2O12P2, charge -3, SMILES O=C1C=CN([C@@H]2O[C@H](COP(=O)([O-])OP(=O)([O-])[O-])[C@@H](O)[C@H]2O)C(=O)N1
- (Gal)3 (Glc)1 (GlcNAc)1 (LFuc)1 (Cer)1 (MNXM1563980; vmhM:galfuc12gal14acglcgalgluside_hs), C57H99N2O32*, charge 0, SMILES [*]C(=O)N[C@@H](CO[C@@H]1O[C@H](CO)[C@@H](O[C@@H]2O[C@H](CO)[C@H](O)[C@H](O[C@@H]3O[C@H](CO)[C@@H](O)[C@H](O[C@@H]4O[C@H](CO)[C@H](O)[C@H](O[C@H]5O[C@H](CO)[C@H](O)[C@H](O)[C@H]5O)[C@H]4O[C@@H]4O[C@@H](C)[C@@H](O)[C@@H](O)[C@@H]4O)[C@H]3NC(C)=O)[C@H]2O)[C@H](O)[C@H]1O)[C@H](O)/C=C/CCCCCCCCCCCCC
- UDP-alpha-D-galactose (MNXM1104754; chebi:66914), C15H22N2O17P2, charge -2, SMILES O=C1C=CN([C@@H]2O[C@H](COP(=O)([O-])OP(=O)([O-])O[C@H]3O[C@H](CO)[C@H](O)[C@H](O)[C@H]3O)[C@@H](O)[C@H]2O)C(=O)N1
- Type IIH glycolipid (MNXM1563965; vmhM:fuc12gal14acglcgalgluside_hs), C51H89N2O27*, charge 0, SMILES [*]C(=O)N[C@@H](CO[C@@H]1O[C@H](CO)[C@@H](O[C@@H]2O[C@H](CO)[C@H](O)[C@H](O[C@@H]3O[C@H](CO)[C@@H](O[C@@H]4O[C@H](CO)[C@H](O)[C@H](O)[C@H]4O[C@@H]4O[C@@H](C)[C@@H](O)[C@@H](O)[C@@H]4O)[C@H](O)[C@H]3NC(C)=O)[C@H]2O)[C@H](O)[C@H]1O)[C@H](O)/C=C/CCCCCCCCCCCCC

The same reaction in each source database:
- VMH ABO3g: UDP-D-galactose(2-) + Type IIH glycolipid => h + UDP + (Gal)3 (Glc)1 (GlcNAc)1 (LFuc)1 (Cer)1
